Casini2022 - genome scale metabolic model (iMTD22IC) of Methanothermobacter thermautotrophicus Delta H (BioModels MODEL2211290001): Methanogenesis: Methanofuran
Organism: Methanothermobacter thermautotrophicus str. Delta H
8 reactions and 6 genes.

reaction | equation | compartment | EC | gene rule | PMID
FPAS: MfnB: 2-furaldehyde phosphate synthase | 2 D-Glyceraldehyde 3-phosphate, Glyceraldehyde 3-phosphate <=> 2-Furaldehyde phosphate, 4-HFC-P, (5-Formylfuran-3-yl)methyl phosphate + Phosphate + 2 H2O | cytosol | 4.2.3.153 | ISG35_00615 | -
FPAT: MfnC: 2-furaldehyde phosphate aminotransferase | 2-Furaldehyde phosphate, 4-HFC-P, (5-Formylfuran-3-yl)methyl phosphate + L-Alanine <=> Pyruvate + F1-P, [5-(aminomethyl)furan-3-yl]methyl phosphate | cytosol | 2.6.1.108 | ISG35_09085 | -
MfnE: MfnE: [5-(aminomethyl)furan-3-yl]methyl phosphate kinase | F1-P, [5-(aminomethyl)furan-3-yl]methyl phosphate + ATP + Intracellular proton, H+_c => ADP + F1-PP, [5-(aminomethyl)furan-3-yl]methyl diphosphate, 5-(aminomethyl)-3-furanmethanol-pyrophosphate | cytosol | 2.7.4.31 | ISG35_08135 | -
MfnF: MfnF: (4-{4-[2-(gamma-L-glutamylamino)ethyl]phenoxymethyl}furan-2-yl)methanamine synthase | gamma-Glutamyltyramine + F1-PP, [5-(aminomethyl)furan-3-yl]methyl diphosphate, 5-(aminomethyl)-3-furanmethanol-pyrophosphate <=> Diphosphate + APMF-Glu, (4-{4-[2-(?-L-glutamylamino)ethyl]phenoxymethyl}furan-2-yl)methanamine + Intracellular proton, H+_c | cytosol | 2.5.1.131 | ISG35_03915 | -
FMfr: Addition of HTCA and glutamate | APMF-Glu, (4-{4-[2-(?-L-glutamylamino)ethyl]phenoxymethyl}furan-2-yl)methanamine + 1,3,4,6-hexanetetracarboxylic acid, 1,3,4,6-tetracarboxyhexane, HTCA, + L-Glutamate <=> Methanofuran A + 2 H2O | cytosol | - | - | -
MfnA: MfnA: l-Tyrosine decarboxylase | L-Tyrosine + Intracellular proton, H+_c => Tyramine + CO2 | cytosol | 4.1.1.25 | ISG35_05300 | -
MfnD: MfnD: Tyramine--L-glutamate ligase | Tyramine + ATP + L-Glutamate => ADP + Phosphate + gamma-Glutamyltyramine + Intracellular proton, H+_c | cytosol | 6.3.4.24 | ISG35_03920 | -
HTCAF: HTCA formation | 2-Oxoglutarate + 2 Acetyl-CoA + CO2 + 4 Intracellular proton, H+_c + 3 reduced ferredoxin <=> 1,3,4,6-hexanetetracarboxylic acid, 1,3,4,6-tetracarboxyhexane, HTCA, + 2 Coenzyme A, CoA-SH + 3 oxidized ferredoxin + H2O | cytosol | - | - | -